Candidate Homo sapiens genes, from OCR of the figure and alias matching: TLR4, IRF3, PIGS

Caption: (A-B) Signals derived from commensal bacteria maintains IFN-β basal expression through TLR4/TBK/IRF3 pathway. Basal IFN-β promotes the expression of immune modulatory ISGs, as well as provide awareness and protection against microbial (bacteria & viruses) infections.(C-D) Disruption of the TLR4/TBK/IRF3 pathway, e.g., viral infections, blocks IFN-β basal expression in trophoblast cells, leading to decreased protection against pathogenic bacteria and a shift towards the NF-κB pathway and induction of a cytokine storm of pro-inflammatory factors such as IL-1β and TNFα.LPS, lipopolysaccharides; TLR4, toll like receptor 4; TBK1, TANK binding kinase 1; IKKi, inhibitor of nuclear factor kappa B kinase subunit epsilon; IRF, interferon regulatory factor; IFN-β, interferon-β; ISGs, interferon stimulated genes; NF-κB, nuclear factor-kappa-B; PIGs, pro-inflammatory genes. P, phosphorylation. Figure created with BioRender.com
Paper: Mechanisms of Immune Regulation by The Placenta: Role of Type I Interferon and Interferon Stimulated Genes Signaling During Pregnancy. Jiahui Ding, et al. Immunol Rev. ;308(1):9-24. PMC9189063, F3
Pathway figure: IFNB basal expression through TLR4/TBK/IRF3 pathway
